EMILIN-1 complex
Organism: Homo sapiens
Complex Portal accession: CPX-421
Also called: Elastic microfibrillar interface 1 complex
Assembly: Homotrimer

Glycoprotein complex of the C1q/TNF superfamily found in the extracellular matrix (ECM) where it is an important component of the elastic fiber system. It is involved in cell adhesion, migration and proliferation, angiogenesis, blood pressure control and blood coagulation, apoptosis, platelet aggregation and possibly anti-microbial activities. Its function is strongly linked to its ability to bind integrins alpha4-beta1 (CPX-1802) and alpha9-beta1 (CPX-1816) via its gC1q domain.

Properties: The basic functional unit is a homotrimer but these will combine and form supramolecular EMILIN structures of several million Dalton. The gC1q domain is crucial for the trimerisation and multimerisation.

Gene Ontology: EMILIN complex (GO:1990971); positive regulation of platelet aggregation (GO:1901731); positive regulation of defense response to bacterium (GO:1900426); negative regulation of cell migration (GO:0030336); positive regulation of blood coagulation (GO:0030194); regulation of blood pressure (GO:0008217); positive regulation of angiogenesis (GO:0045766); regulation of cell proliferation (GO:0042127); positive regulation of apoptotic process (GO:0043065); integrin binding involved in cell-matrix adhesion (GO:0098640); cell adhesion mediated by integrin (GO:0033627); extracellular matrix structural constituent (GO:0005201); extracellular matrix (GO:0031012)

Components:
1. EMILIN1 (EMILIN-1, UniProt Q9Y6C2), 3 copies

PDB structures: 2oii, 2ka3
Evidence: physical interaction evidence used in manual assertion (ECO:0000353); intact:EBI-11705849
References: PMID 22566882, PMID 10821830